alkylated DNA repair protein alkB homolog 7
KEGG ortholog K10769
Symbol: ALKBH7
EC: 1.14.11.-

Functional classification:
KEGG Orthology (KO) > Not Included in Pathway or Brite > Unclassified: metabolism > Enzymes with EC numbers

Genes in model organisms:
Homo sapiens (human): ALKBH7
Mus musculus (house mouse): Alkbh7
Drosophila melanogaster (fruit fly): CG14130
Caenorhabditis elegans (nematode): alkb-7
Rattus norvegicus (rat): Alkbh7
Danio rerio (zebrafish): alkbh7

References:
Fu D et al. Human ALKBH7 is required for alkylation and oxidation-induced programmed necrosis. Genes Dev 27:1089-100 (2013) doi:10.1101/gad.215533.113
